Category: MD-2 related lipid recognition domain containing
Organism: Homo sapiens
Source: HGNC, mainclass

Members (4):
1. GM2A, LY86, LY96, NPC2